alanyl-4-methoxy-2-naphthylamide
Oryctolagus cuniculus, Comparative Toxicogenomics Database, MeSH C115761

Interactions in context:
- ANPEP protein results in increased metabolism of alanyl-4-methoxy-2-naphthylamide (PMID 11732752)
